Pathway: thiamine diphosphate biosynthesis
Organism: Clostridium botulinum (strain Alaska E43 / Type E3)

Class: Cofactor biosynthesis

Member: Probable tRNA sulfurtransferase, gene thiI (CLH_2634), UniProt B2UX29, EC 2.8.1.4
  [ThiI sulfur-carrier protein]-S-sulfanyl-L-cysteine + a uridine in tRNA + 2 reduced [2Fe-2S]-[ferredoxin] + ATP + H(+) = [ThiI sulfur-carrier protein]-L-cysteine + a 4-thiouridine in tRNA + 2 oxidized [2Fe-2S]-[ferredoxin] + AMP + diphosphate [RHEA:24176]
  [ThiS sulfur-carrier protein]-C-terminal Gly-Gly-AMP + S-sulfanyl-L-cysteinyl-[cysteine desulfurase] + AH2 = [ThiS sulfur-carrier protein]-C-terminal-Gly-aminoethanethioate + L-cysteinyl-[cysteine desulfurase] + A + AMP + 2 H(+) [RHEA:43340]
  Location: Cytoplasm
  Evidence for the pathway: by sequence model

Sub-pathway: 4-methyl-5-(2-phosphoethyl)-thiazole from 5-(2-hydroxyethyl)-4-methylthiazole
Step 1 of 1: Hydroxyethylthiazole kinase, gene thiM (CLH_2856), UniProt B2UY66, EC 2.7.1.50
  5-(2-hydroxyethyl)-4-methylthiazole + ATP = 4-methyl-5-(2-phosphooxyethyl)-thiazole + ADP + H(+) [RHEA:24212]
  Cofactors: Mg(2+)
  Evidence for the pathway: by sequence model

Sub-pathway: thiamine phosphate from 4-amino-2-methyl-5-diphosphomethylpyrimidine and 4-methyl-5-(2-phosphoethyl)-thiazole
Step 1 of 1: Thiamine-phosphate synthase, gene thiE (CLH_2855), UniProt B2UY65, EC 2.5.1.3
  2-[(2R,5Z)-2-carboxy-4-methylthiazol-5(2H)-ylidene]ethyl phosphate + 4-amino-2-methyl-5-(diphosphooxymethyl)pyrimidine + 2 H(+) = thiamine phosphate + CO2 + diphosphate [RHEA:47844]
  2-(2-carboxy-4-methylthiazol-5-yl)ethyl phosphate + 4-amino-2-methyl-5-(diphosphooxymethyl)pyrimidine + 2 H(+) = thiamine phosphate + CO2 + diphosphate [RHEA:47848]
  4-methyl-5-(2-phosphooxyethyl)-thiazole + 4-amino-2-methyl-5-(diphosphooxymethyl)pyrimidine + H(+) = thiamine phosphate + diphosphate [RHEA:22328]
  Cofactors: Mg(2+)
  Evidence for the pathway: by sequence model
